Chondroitin Sulfates
Mus musculus, Comparative Toxicogenomics Database, MeSH D002809

Chondroitin Sulfates analog binds to protein:
- Fgf18 (PMID 12221095)

Chondroitin Sulfates analog results in increased activity of protein:
- Fgf23 (PMID 16081635)

Interactions in context:
- [Chondroitin Sulfates binds to Dermatan Sulfate] which binds to FGF18 protein (PMID 15385557)
